21 reactions in ModelSEED biochemistry, ordered through shared intermediates.

1. ATP:acetate phosphotransferase (rxn00225): ATP + Acetate <=> ADP + Acetylphosphate. EC 2.7.2.1, 2.7.2.15; dG'0 3.2 +/- 0.4 kcal/mol (openTECR)
2. acetyl-CoA:phosphate acetyltransferase (rxn00173): Phosphate + Acetyl-CoA <=> CoA + Acetylphosphate. EC 2.3.1.8; dG'0 2.9 +/- 0.2 kcal/mol (openTECR)
3. 2-phospho-D-glycerate hydro-lyase (phosphoenolpyruvate-forming) (rxn00459): 2-Phospho-D-glycerate <=> H2O + Phosphoenolpyruvate. EC 4.2.1.11; dG'0 -0.8 +/- 0.3 kcal/mol (openTECR)
4. ATP:pyruvate,water phosphotransferase (rxn00147): H2O + ATP + Pyruvate <=> Phosphate + AMP + Phosphoenolpyruvate + 2 H+. EC 2.7.9.2; dG'0 -2.5 +/- 0.0 kcal/mol (openTECR)
5. ATP:pyruvate 2-O-phosphotransferase (rxn00148): ATP + Pyruvate <=> ADP + Phosphoenolpyruvate + H+. EC 2.7.1.40; dG'0 4.7 +/- 1.1 kcal/mol (openTECR)
6. (S)-Lactate:NAD+ oxidoreductase (rxn00499): NAD + L-Lactate <=> NADH + Pyruvate + H+. EC 1.1.1.27; dG'0 4.8 +/- 1.3 kcal/mol (openTECR)
7. Acetyl-CoA:formate C-acetyltransferase (rxn00157): Acetyl-CoA + Formate <=> CoA + Pyruvate. EC 2.3.1.54; dG'0 4.0 +/- 0.0 kcal/mol (openTECR)
8. ethanol:NAD+ oxidoreductase (rxn00543): NAD + Ethanol <=> NADH + H+ + Acetaldehyde. EC 1.1.1.1, 1.1.1.71; dG'0 4.6 +/- 2.1 kcal/mol (openTECR)
9. acetaldehyde:NAD+ oxidoreductase (CoA-acetylating) (rxn00171): NAD + CoA + Acetaldehyde <=> NADH + Acetyl-CoA + H+. EC 1.2.1.10; dG'0 -4.9 +/- 0.6 kcal/mol (openTECR)
10. 2-Phospho-D-glycerate 2,3-phosphomutase (rxn01106): 2-Phospho-D-glycerate <=> 3-Phosphoglycerate. EC 5.4.2.1, 5.4.2.11, 5.4.2.12; dG'0 -1.4 +/- 0.2 kcal/mol (openTECR)
11. ATP:3-phospho-D-glycerate 1-phosphotransferase (rxn01100): ATP + 3-Phosphoglycerate <=> ADP + 1,3-Bisphospho-D-glycerate. EC 2.7.2.3; dG'0 4.9 +/- 0.3 kcal/mol (openTECR)
12. D-glyceraldehyde-3-phosphate:NAD+ oxidoreductase (phosphorylating) (rxn00781): NAD + Phosphate + Glyceraldehyde3-phosphate <=> NADH + H+ + 1,3-Bisphospho-D-glycerate. EC 1.2.1.12, 1.2.1.59; dG'0 0.5 +/- 0.6 kcal/mol (openTECR)
13. D-Mannitol-1-phosphate:NAD+ 5-oxidoreductase (rxn15354): NAD + D-glucitol 6-phosphate <=> NADH + H+ + beta-D-Fructose 6-phosphate. EC 1.1.1.140; dG'0 0.1 +/- 1.7 kcal/mol (openTECR)
14. ATP:D-fructose-6-phosphate 1-phosphotransferase (rxn15493): ATP + beta-D-Fructose 6-phosphate <=> ADP + H+ + beta-D-Fructose 1,6-bisphosphate. EC 2.7.1.11; dG'0 -4.7 +/- 0.7 kcal/mol (openTECR)
15. beta-D-fructose-1,6-bisphosphate D-glyceraldehyde-3-phosphate-lyase (glycerone-phosphate-forming) (rxn15116): beta-D-Fructose 1,6-bisphosphate <=> Glycerone-phosphate + Glyceraldehyde3-phosphate. EC 4.1.2.13; dG'0 5.6 +/- 0.5 kcal/mol (openTECR)
16. D-glyceraldehyde-3-phosphate aldose-ketose-isomerase (rxn00747): Glyceraldehyde3-phosphate <=> Glycerone-phosphate. EC 5.3.1.1; dG'0 -1.9 +/- 0.1 kcal/mol (openTECR)
17. D-mannitol-1-phosphate:NAD+ 5-oxidoreductase (rxn20181): NAD + D-mannitol, 1-(dihydrogenphosphate) <=> NADH + H+ + beta-D-Fructose 6-phosphate. EC 1.1.1.17; dG'0 0.1 +/- 1.7 kcal/mol (openTECR)
18. beta-D-Fructose 1,6-bisphosphate 1-phosphohydrolase (rxn15494): H2O + beta-D-Fructose 1,6-bisphosphate <=> Phosphate + beta-D-Fructose 6-phosphate. EC 3.1.3.11; dG'0 -2.7 +/- 1.1 kcal/mol (openTECR)
19. unnamed reaction (rxn41481): Phosphate + AMP + 2 H+ => H2O + ATP + Pyruvate. EC 2.7.9.2; dG'0 -286.3 +/- 1.5 kcal/mol (dGPredictor)
20. unnamed reaction (rxn45369): NAD + D-glucitol 6-phosphate <=> NADH + H+ + CPD-15709. EC 1.1.1.140; dG'0 7.0 +/- 0.6 kcal/mol (eQuilibrator)
21. unnamed reaction (rxn47178): ADP + H+ => ATP + Pyruvate. dG'0 -293.0 +/- 1.5 kcal/mol (dGPredictor)

These steps belong to the MetaCyc pathway hexitol fermentation to lactate, formate, ethanol and acetate.
Classes: Fermentation to Lactate; Pyruvate Fermentation to Ehanol; Fermentation to Acetate; Fermentation of Pyruvate; Fermentation to Short-Chain Fatty Acids; Fermentation to Alcohols; Sugar Alcohol Degradation; ; Sugar Derivative Degradation; Carboxylate Degradation; Generation of Precursor Metabolite and Energy; Secondary Metabolite Degradation; Degradation/Utilization/Assimilation
Contains: acetaldehyde biosynthesis I; acetate and ATP formation from acetyl-CoA I; D-sorbitol degradation II; ethanol degradation I; glycolysis II (from fructose 6-phosphate); mannitol degradation I; pyruvate fermentation to acetate IV; pyruvate fermentation to ethanol I; pyruvate fermentation to lactate